Candidate Homo sapiens genes, from OCR of the figure and alias matching: GSK3B, TSC2, TSC1, ULK1, ATG14
Candidate Mus musculus genes, from OCR of the figure and alias matching: Gsk3b, Tsc2, Tsc1, Ulk1, Atg14

Caption: Key players of the mTOR complex1 cascade in LR asymmetry Cartoon depicting a simplified model of the TORC1‐dependent signalling pathway and its physiological outcome. Proteins, which have been associated with LR asymmetry are lined in red, whereas those that were shown to alter cilia size are additionally lined in blue. LKB1, liver kinase B1; AMPK, AMP‐activated protein kinase; TSC1/2, tuberous sclerosis 1/2; GSK3B, glycogen synthase kinase 3B; TORC1, target of rapamycin complex 1; GRK5, G protein‐coupled receptor kinase 5; ULK1, unc‐51 like autophagy activating kinase 1; Atg14, autophagy related 14; S6K1, S6 kinase 1; 4E‐BP1, Eukaryotic Translation Initiation Factor 4E Binding Protein 1; SREBP‐1, Sterol Regulatory Element‐Binding Protein 1; PPARγ, peroxisome proliferator‐activated receptor gamma.
Paper: Left‐right asymmetry in the light of TOR: An update on what we know so far. Teresa Casar Tena, et al. Biol Cell. 2015 Sep;107(9):306-318. PMC4744706, F2
Pathway figure: Key players of the mTOR complex1 cascade in LR asymmetry Cartoon depicting a simplified model of the TORC1‐dependent signalling pathway and its physiological outcome
